Organism: Paracidovorax citrulli (strain AAC00-1) (Acidovorax citrulli)

Sub-pathway: 3-deoxy-D-manno-octulosonate from D-ribulose 5-phosphate
Step 2 of 3: 2-dehydro-3-deoxyphosphooctonate aldolase, gene kdsA (Aave_1326), UniProt A1TLS9, EC 2.5.1.55
  D-arabinose 5-phosphate + phosphoenolpyruvate + H2O = 3-deoxy-alpha-D-manno-2-octulosonate-8-phosphate + phosphate [RHEA:14053]
  Location: Cytoplasm
  Evidence for the pathway: by sequence model

Pathway: 3-deoxy-D-manno-octulosonate biosynthesis (carbohydrate biosynthesis) in Paracidovorax citrulli (strain AAC00-1) (Acidovorax citrulli).
